SDC4 (Homo sapiens): relations recorded in PhosphoSitePlus

SDC4 has its phosphorylation controlled by SRC [PMID 17016520, 17389395, 18083107, 18180459, 19534553, 20736484 and 13 more].